Organism: Escherichia coli O17:K52:H18 (strain UMN026 / ExPEC)

Sub-pathway: dUMP from dCTP (dUTP route)
Step 1 of 2: dCTP deaminase, gene dcd (ECUMN_2403), UniProt B7NCA1, EC 3.5.4.13
  dCTP + H2O + H(+) = dUTP + NH4(+) [RHEA:22680]
  Function: Catalyzes the deamination of dCTP to dUTP.
  Evidence for the pathway: by sequence model
Step 2 of 2: Deoxyuridine 5'-triphosphate nucleotidohydrolase, gene dut (ECUMN_4155), UniProt B7NEU4, EC 3.6.1.23
  dUTP + H2O = dUMP + diphosphate + H(+) [RHEA:10248]
  Cofactors: Mg(2+)
  Evidence for the pathway: by sequence model

Pathway: dUMP biosynthesis (pyrimidine metabolism) in Escherichia coli O17:K52:H18 (strain UMN026 / ExPEC).
